Network: Mutation-inactivated UCHL1 to UCHL1-mediated hydrolysis
KEGG network element N01028, Homo sapiens
Type: Variant

Definition
UB(chain) // UCHL1* // UB(free)

Steps
1. UB(chain) (RPS27A, UBA52, UBB, UBC) has lost its interaction with UCHL1*.
2. UCHL1* has lost its interaction with UB(free) (RPS27A, UBA52, UBB, UBC).

Variants
  7345v1 (UCHL1*)  UCHL1 mutation

Genes
  RPS27A; ribosomal protein S27a (GeneID 6233)
  UBA52; ubiquitin A-52 residue ribosomal protein fusion product 1 (GeneID 7311)
  UBB; ubiquitin B (GeneID 7314)
  UBC; ubiquitin C (GeneID 7316)
  UCHL1; ubiquitin C-terminal hydrolase L1 (GeneID 7345)

Network maps
  Parkinson disease (nt06463)
  Pathways of neurodegeneration (nt06466)

Pathways
  Parkinson disease (hsa05012)

Diseases
  Parkinson disease (H00057)

References
  Nishikawa K et al. Alterations of structure and hydrolase activity of parkinsonism-associated human ubiquitin carboxyl-terminal hydrolase L1 variants. Biochem Biophys Res Commun 304:176-83 (2003) doi:10.1016/s0006-291x(03)00555-2
  Zheng Q et al. Dysregulation of Ubiquitin-Proteasome System in Neurodegenerative Diseases. Front Aging Neurosci 8:303 (2016) doi:10.3389/fnagi.2016.00303
